Pathway figure: Structure, Chemical Synthesis, and Biosynthesis of Prodiginine Natural Products
Paper: Structure, Chemical Synthesis, and Biosynthesis of Prodiginine Natural Products. Dennis X. Hu, et al. Chem Rev. ;116(14):7818-7853. PMC5555159, S29

Caption: aAbbreviations: A, adenylation; ACP, acyl carrier protein; AT, acyltransferase; DH, dehydratase; ER, enoyl reductase; KS, ketosynthase; KR, ketoreductase; OAS, α-oxoamine synthase; OR, oxidoreductase; TE, thioesterase. Enzymes proposed to be “borrowed” from the core metabolic fatty acid synthase are shown in green.
